Activated Platelets from Diabetic Rats Cause Endothelial Dysfunction by Decreasing Akt/Endothelial NO Synthase Signaling Pathway
Activated Platelets from Diabetic Rats Cause Endothelial Dysfunction by Decreasing Akt/Endothelial NO Synthase Signaling Pathway. Keiko Ishida, et al. PLoS One. 2014;9(7):e102310. PMC4105471, F9

. Role of PLT activation in the relationship between diabetes and reduced vascular relaxation.

Candidate Homo sapiens genes, from OCR of the figure and alias matching: AKT2, FGFR3, ITGB3, AKT1, NOS3, SELP, GPR162, AKT3
